Card11 (MGI:MGI:1916978)
GO-CAM causal activity model. Organism: Mus musculus.

Annotated activities:
- Card11 acts causally upstream of or within B cell proliferation [PMID 12818158]
- Card11 acts causally upstream of or within positive regulation of T cell proliferation [PMID 12867038]
- Card11 acts causally upstream of or within thymic T cell selection [PMID 12867038]
- Card11 acts causally upstream of or within immunoglobulin production [PMID 12818158]
- Card11 acts causally upstream of or within interleukin-2 production [PMID 12818158]
- Card11 acts causally upstream of or within positive regulation of T cell activation [PMID 12867038]
- Card11 acts causally upstream of or within homeostasis of number of cells [PMID 12818158]
- Card11 acts causally upstream of or within T cell activation [PMID 12818158]
- Card11 acts causally upstream of or within positive regulation of B cell proliferation [PMID 12867038]
- Card11 acts causally upstream of or within regulation of B cell differentiation [PMID 12867038]
- Card11 acts causally upstream of or within lymphocyte activation [PMID 12818158]
- Card11 acts causally upstream of or within positive regulation of interleukin-2 production [PMID 12867038]
- Card11 acts causally upstream of or within regulation of immune response [PMID 12867038]
- Card11 acts causally upstream of or within B cell differentiation [PMID 12818158]
- Card11 acts causally upstream of or within regulation of T cell differentiation [PMID 12867038]
- Card11 acts causally upstream of or within signal transduction [PMID 12356734]
- Card11 has protein binding [PMID 12356734]
Other statements:
- Card11 (located in immunological synapse) [PMID 23793062]
- Card11 (located in plasma membrane (part of CD4-positive, alpha-beta T cell)) [PMID 12867038]